LIME1 (Homo sapiens): relations recorded in Comparative Toxicogenomics Database
Pathway Commons computed the links between genes from records about chemicals. Many just mean that two genes share a chemical or a treatment in the cited papers.

LIME1 has its expression controlled by PPARA [PMID 19710929].
LIME1 is affected by N(alpha)-methyl-L-tryptophan [PMID 31054353]; Resveratrol [PMID 23557933]; Selenium [PMID 19244175]; aflatoxin B1 [PMID 21641981, 25378103, 27153756]; aristolochic acid A [PMID 33212167]; benzo[a]pyrene [PMID 26238291]; bisphenol A [PMID 30903817]; caffeine [PMID 35688186]; crocidolite asbestos [PMID 29523930]; cyclosporin A [PMID 25562108]; obeticholic acid [PMID 27939613]; pirinixic acid [PMID 19710929]; sodium arsenite [PMID 34032870]; sunitinib [PMID 31533062]; urethane [PMID 28818685]; valproic acid [PMID 23527032, 29154799].